MNXR167919: reaction in the MetaNetX namespace

Reaction: decanoyl-CoA (MNXM1092836) + 1-O-hexadecyl-2-acetyl-sn-glycerol (MNXM145538) = 1-O-hexadecyl-2-acetyl-3-decanoyl-sn-glycerol (MNXM146836) + CoA (MNXM727276)
Mass and charge balanced.
Compounds:
- decanoyl-CoA (MNXM1092836; chebi:61430), C31H50N7O17P3S, charge -4, SMILES CCCCCCCCCC(=O)SCCNC(=O)CCNC(=O)[C@H](O)C(C)(C)COP(=O)([O-])OP(=O)([O-])OC[C@H]1O[C@@H](N2C=NC3=C2N=CN=C3N)[C@H](O)[C@@H]1OP(=O)([O-])[O-]
- 1-O-hexadecyl-2-acetyl-sn-glycerol (MNXM145538; chebi:75936), C21H42O4, charge 0, SMILES CCCCCCCCCCCCCCCCOC[C@H](CO)OC(C)=O
- 1-O-hexadecyl-2-acetyl-3-decanoyl-sn-glycerol (MNXM146836; chebi:77679), C31H60O5, charge 0, SMILES CCCCCCCCCCCCCCCCOC[C@H](COC(=O)CCCCCCCCC)OC(C)=O
- CoA (MNXM727276; chebi:57287), C21H32N7O16P3S, charge -4, SMILES CC(C)(COP(=O)([O-])OP(=O)([O-])OC[C@H]1O[C@@H](N2C=NC3=C2N=CN=C3N)[C@H](O)[C@@H]1OP(=O)([O-])[O-])[C@@H](O)C(=O)NCCC(=O)NCCS

The same reaction in each source database:
- Rhea 41031: 1-O-hexadecyl-2-acetyl-sn-glycerol + decanoyl-CoA = 1-O-hexadecyl-2-acetyl-3-decanoyl-sn-glycerol + CoA
